Regulon: Zur regulon
Species: Kocuria rhizophila DC2201
Database: RegPrecise 3
Biological process: Zinc homeostasis
Effector: Zinc ion, (Zn2+)
Regulator family: FUR
Regulator locus tag: KRH_09520
Regulog: Zur - Actinobacteria
Regulator type: Transcription factor
Regulation mode: repressor
Size: 8 genes in 3 operons
Method: comparative genomics reconstruction; positions are relative to the first gene's start codon

Regulated operons:
Operon znuA-znuC-znuB
  Site: TGATGACACTGATTCTCATCG at -63 (score 4.4)
  znuA (KRH_09480): Zinc ABC transporter, periplasmic-binding protein ZnuA
  znuC (KRH_09490): Zinc ABC transporter, ATP-binding protein ZnuC
  znuB (KRH_09500): Zinc ABC transporter, inner membrane permease protein ZnuB
Operon KRH_17300-KRH_17290-yciC2
  Site: TAACGAGAACCGTTATCATTT at -120 (score 5.3)
  KRH_17300: hypothetical protein
  KRH_17290: hypothetical protein
  yciC2 (KRH_17280): Putative metal chaperone, involved in Zn homeostasis, GTPase of COG0523 family
Operon SCO0472-SCO0472
  Site: AGATAAAAACGATTCTCATCT at -83 (score 4.5)
  SCO0472 (KRH_00820): WD40/YVTN repeat-like-containing domain
  SCO0472 (KRH_00830): WD40/YVTN repeat-like-containing domain
